Organism: Yersinia pestis bv. Antiqua (strain Angola)

Sub-pathway: sulfite from sulfate
Step 1 of 3: Sulfate adenylyltransferase subunit 2, gene cysD (YpAngola_A0969), UniProt A9R1C3, EC 2.7.7.4
  sulfate + ATP + H(+) = adenosine 5'-phosphosulfate + diphosphate [RHEA:18133]
  Function: With CysN forms the ATP sulfurylase (ATPS) that catalyzes the adenylation of sulfate producing adenosine 5'-phosphosulfate (APS) and diphosphate, the first enzymatic step in sulfur assimilation pathway. APS synthesis involves the formation of a high-energy phosphoric-sulfuric acid anhydride bond driven by GTP hydrolysis by CysN coupled to ATP hydrolysis by CysD.
  Evidence for the pathway: by sequence model

Pathway: hydrogen sulfide biosynthesis (sulfur metabolism) in Yersinia pestis bv. Antiqua (strain Angola).
